Receptor: Cntn2
Organism: Mus musculus
Protein name: Contactin-2

Ligands in cell-cell communication lists:
1. Cntn2 (Contactin-2): listed by CellChatDB v2, ConnectomeDB2025, NicheNet v1; CNTN signalling; cell-cell contact; KEGG: mmu04514; inferred from the human pair; PMID 12139915
2. Cntn1 (Contactin-1): listed by Baccin 2020, OmniPath ligrecextra; most lists have ligand and receptor the other way round; membrane ligand; curators' verdict: not expressed; PMID 12139915
3. Ncam1 (Neural cell adhesion molecule 1): listed by ConnectomeDB2025, NicheNet v1; inferred from the human pair; predicted; PMID 12139915, 8663515
4. Cntnap2 (Contactin-associated protein-like 2): listed by Baccin 2020; most lists have ligand and receptor the other way round; membrane ligand; curators' verdict: not expressed
5. L1cam (Neural cell adhesion molecule L1): listed by NicheNet v1; predicted
6. Ncan (Neurocan core protein): listed by ConnectomeDB2025; inferred from the human pair; PMID 8663515
7. Nrcam (Neuronal cell adhesion molecule): listed by ConnectomeDB2025; most lists have ligand and receptor the other way round; inferred from the human pair; PMID 1720120
8. Ptprz1 (Receptor-type tyrosine-protein phosphatase zeta): listed by ConnectomeDB2025; inferred from the human pair; PMID 8663515
9. Sema3a (Semaphorin-3A): listed by ConnectomeDB2025; PMID 26633812
10. Tnc (Tenascin): listed by ConnectomeDB2025; inferred from the human pair; PMID 8663515